Alternative complement pathway component defects
KEGG disease H00104
Category: Primary immunodeficiency

The alternative pathway (AP) is antibody independent and relies on native C3 undergoing minimal spontaneous hydrolysis. Hydrolyzed C3 binds factor B. Factor B, when bound to hydrolyzed C3, is cleaved by factor D into Ba and Bb. Hydrolyzed C3Bb is responsible for a constant low level of C3 cleavage into C3b. If C3b binds to an appropriate surface, factor B will bind with C3b to form C3bBb, a highly efficient C3-cleaving enzyme. This overall series of successive proteolytic steps is enhanced by the serum protein properdin, which stabilizes protein:protein interactions during the process. Factor H is essential in controlling the function of the alternative pathway by inhibiting the formation of and degrading C3bBb. Deficiencies of alternative pathway-specific components are rare, and usually lead to an increased frequency of Neisseria infections.

Genes:
(CFBD) CFB (complement factor B)
(CFDD) CFD (complement factor D)
(CFHD) CFH (complement factor H)
(CFPD) CFP (complement factor properdin)

Pathways:
Complement and coagulation cascades (hsa04610)

Networks:
Complement cascade (nt06513)

Parent group:
Disorders of innate immunity
Primary immunodeficiency disease

Subgroups:
Factor B deficiency
Factor D deficiency
Factor H deficiency
Properdin deficiency

Classification:
Human diseases in ICD-11 classification > 04 Diseases of the immune system > Primary immunodeficiencies > 4A00  Primary immunodeficiencies due to disorders of innate immunity
Pathway-based classification of diseases > Immune system > nt06513  Complement cascade

Cross-references:
ICD-11: 4A00.1
OMIM: 615561 613912 609814 312060

References:
Pettigrew HD et al. Clinical significance of complement deficiencies. Ann N Y Acad Sci 1173:108-23 (2009) doi:10.1111/j.1749-6632.2009.04633.x
Kumar A et al. Current perspectives on primary immunodeficiency diseases. Clin Dev Immunol 13:223-59 (2006) doi:10.1080/17402520600800705
Geha RS et al. Primary immunodeficiency diseases: an update from the International Union of Immunological Societies Primary Immunodeficiency Diseases Classification Committee. J Allergy Clin Immunol 120:776-94 (2007) doi:10.1016/j.jaci.2007.08.053
Slade C et al. Deficiency in complement factor B. N Engl J Med 369:1667-9 (2013) PMID:24152280 [CFBD]
Biesma DH et al. A family with complement factor D deficiency. J Clin Invest 108:233-40 (2001) PMID:11457876 [CFDD]
Ault BH et al. Human factor H deficiency. Mutations in framework cysteine residues and block in H protein secretion and intracellular catabolism. J Biol Chem 272:25168-75 (1997) PMID:9312129 [CFHD]
Westberg J et al. Sequence-based analysis of properdin deficiency: identification of point mutations in two phenotypic forms of an X-linked immunodeficiency. Genomics 29:1-8 (1995) PMID:8530058 [CFPD]
